Organism: Homo sapiens

Regulation collected from pathway and interaction resources:
AR (Androgen receptor) regulates transcription of [this gene product] [HTRIdb; PMID 20610535]
Binding partners, no direction known: SGTA [HuRI, IntAct; PMID 25416956, 32296183]; SIGLECL1 [HINT, HuRI, IntAct; PMID 33961781, 32296183]; TMPRSS2 [HuRI, IntAct; PMID 32296183]; TMX2 [HINT, HuRI, IntAct; PMID 33961781, 32296183]

Intercellular roles and location: intracellular, plasma membrane, plasma membrane transmembrane, transmembrane, transmembrane predicted

Target: TTMP
Identifier: Q5BVD1
Protein name: TPA-induced transmembrane protein